# Methylcobalamin + L-Tryptophan <=> Cob(I)alamin + L-2-Methyltryptophan
KEGG reaction R13409

## Equation
Methylcobalamin + L-Tryptophan <=> Cob(I)alamin + L-2-Methyltryptophan

## Compounds
- L-Tryptophan (C00078, C11H12N2O2)
- Cob(I)alamin (C00853, C62H89CoN13O14P)
- Methylcobalamin (C06453, C63H91CoN13O14P)
- L-2-Methyltryptophan (C16831, C12H14N2O2)

## Enzymes
- tryptophan 2-C-methyltransferase (EC 2.1.1.106)
